Equation: 2,3-bis-O-(geranylgeranyl)-sn-glycerol 1-phosphate + CTP + H(+) = CDP-2,3-bis-O-(geranylgeranyl)-sn-glycerol + diphosphate
Left side:
- 2,3-bis-O-(geranylgeranyl)-sn-glycerol 1-phosphate [2,3-bis-O-(geranylgeranyl)-sn-glycerol 1-phosphate(2−)]: CHEBI:58837; formula C43H71O6P, charge -2; SMILES CC(C)=CCC/C(C)=C/CC/C(C)=C/CC/C(C)=C/COC[C@@H](COP(=O)([O-])[O-])OC/C=C(\C)CC/C=C(\C)CC/C=C(\C)CCC=C(C)C
- CTP [CTP(4−)]: CHEBI:37563; formula C9H12N3O14P3, charge -4; SMILES Nc1ccn([C@@H]2O[C@H](COP(=O)([O-])OP(=O)([O-])OP(=O)([O-])[O-])[C@@H](O)[C@H]2O)c(=O)n1
- H(+) [hydron]: CHEBI:15378; formula H, charge 1; SMILES [H+]
Right side:
- CDP-2,3-bis-O-(geranylgeranyl)-sn-glycerol [CDP-2,3-bis-O-(geranylgeranyl)-sn-glycerol(2−)]: CHEBI:58838; formula C52H83N3O13P2, charge -2; SMILES CC(C)=CCC/C(C)=C/CC/C(C)=C/CC/C(C)=C/COC[C@@H](COP(=O)([O-])OP(=O)([O-])OC[C@H]1O[C@@H](n2ccc(N)nc2=O)[C@H](O)[C@@H]1O)OC/C=C(\C)CC/C=C(\C)CC/C=C(\C)CCC=C(C)C
- diphosphate [diphosphate(3−)]: CHEBI:33019; formula HO7P2, charge -3; SMILES O=P([O-])([O-])OP(=O)([O-])O
Reaction SMILES (left to right): CC(C)=CCC/C(C)=C/CC/C(C)=C/CC/C(C)=C/COC[C@@H](COP(=O)([O-])[O-])OC/C=C(\C)CC/C=C(\C)CC/C=C(\C)CCC=C(C)C.NC1=NC(=O)N([C@@H]2O[C@H](COP(=O)([O-])OP(=O)([O-])OP(=O)([O-])[O-])[C@@H](O)[C@H]2O)C=C1.[H+]>>CC(C)=CCC/C(C)=C/CC/C(C)=C/CC/C(C)=C/COC[C@@H](COP(=O)([O-])OP(=O)([O-])OC[C@H]1O[C@@H](N2C=CC(N)=NC2=O)[C@H](O)[C@@H]1O)OC/C=C(\C)CC/C=C(\C)CC/C=C(\C)CCC=C(C)C.O=P([O-])([O-])OP(=O)([O-])O
Status: approved, chemically balanced.

Enzymes curated in Swiss-Prot (54 proteins, 54 organisms):
- Archaeoglobus fulgidus (strain ATCC 49558 / DSM 4304 / JCM 9628 / NBRC 100126 / VC-16): carS (O28534; experimental; PMID:25219966)
- Aeropyrum pernix (strain ATCC 700893 / DSM 11879 / JCM 9820 / NBRC 100138 / K1): carS (Q9YF05; by sequence model)
- Haloarcula marismortui (strain ATCC 43049 / DSM 3752 / JCM 8966 / VKM B-1809) (Halobacterium marismortui): carS (Q5UY54; by sequence model)
- Halobacterium salinarum (strain ATCC 29341 / DSM 671 / R1): carS (B0R737; by sequence model)
- Halobacterium salinarum (strain ATCC 700922 / JCM 11081 / NRC-1) (Halobacterium halobium): carS (Q9HNG1; by sequence model)
- Haloquadratum walsbyi (strain DSM 16790 / HBSQ001): carS (Q18FD0; by sequence model)
- Halorubrum lacusprofundi (strain ATCC 49239 / DSM 5036 / JCM 8891 / ACAM 34): carS (B9LSA9; by sequence model)
- Hyperthermus butylicus (strain DSM 5456 / JCM 9403 / PLM1-5): carS (A2BN92; by sequence model)
- Methanocaldococcus jannaschii (strain ATCC 43067 / DSM 2661 / JAL-1 / JCM 10045 / NBRC 100440) (Methanococcus jannaschii): carS (Q58995; by sequence model)
- Methanocella arvoryzae (strain DSM 22066 / NBRC 105507 / MRE50): carS (Q0W6Q1; by sequence model)
- Methanococcoides burtonii (strain DSM 6242 / NBRC 107633 / OCM 468 / ACE-M): carS (Q12X42; by sequence model)
- Methanococcus aeolicus (strain ATCC BAA-1280 / DSM 17508 / OCM 812 / Nankai-3): carS (A6UWB6; by sequence model)
- Methanococcus maripaludis (strain C5 / ATCC BAA-1333): carS (A4G0M1; by sequence model)
- Methanococcus maripaludis (strain C6 / ATCC BAA-1332): carS (A9A8W5; by sequence model)
- Methanococcus maripaludis (strain C7 / ATCC BAA-1331): carS (A6VHW4; by sequence model)
- Methanococcus maripaludis (strain DSM 14266 / JCM 13030 / NBRC 101832 / S2 / LL): carS (Q6LWL1; by sequence model)
- Methanococcus vannielii (strain ATCC 35089 / DSM 1224 / JCM 13029 / OCM 148 / SB): carS (A6UQY1; by sequence model)
- Methanocorpusculum labreanum (strain ATCC 43576 / DSM 4855 / Z): carS (A2SQ88; by sequence model)
- Methanoculleus marisnigri (strain ATCC 35101 / DSM 1498 / JR1): carS (A3CU85; by sequence model)
- Methanopyrus kandleri (strain AV19 / DSM 6324 / JCM 9639 / NBRC 100938): carS (Q8TWG2; by sequence model)
- Methanoregula boonei (strain DSM 21154 / JCM 14090 / 6A8): carS (A7I6J9; by sequence model)
- Methanosarcina acetivorans (strain ATCC 35395 / DSM 2834 / JCM 12185 / C2A): carS (Q8TKT8; by sequence model)
- Methanosarcina barkeri (strain Fusaro / DSM 804): carS (Q465Q6; by sequence model)
- Methanosarcina mazei (strain ATCC BAA-159 / DSM 3647 / Goe1 / Go1 / JCM 11833 / OCM 88) (Methanosarcina frisia): carS (Q8Q0J5; by sequence model)
- Methanosphaera stadtmanae (strain ATCC 43021 / DSM 3091 / JCM 11832 / MCB-3): carS (Q2NHB7; by sequence model)
- Methanosphaerula palustris (strain ATCC BAA-1556 / DSM 19958 / E1-9c): carS (B8GEE2; by sequence model)
- Methanospirillum hungatei JF-1 (strain ATCC 27890 / DSM 864 / NBRC 100397 / JF-1): carS (Q2FLB3; by sequence model)
- Methanothermobacter thermautotrophicus (strain ATCC 29096 / DSM 1053 / JCM 10044 / NBRC 100330 / Delta H) (Methanobacterium thermoautotrophicum): carS (O26920; by sequence model)
- Methanothrix thermoacetophila (strain DSM 6194 / JCM 14653 / NBRC 101360 / PT) (Methanosaeta thermophila): carS (A0B8Y7; by sequence model)
- Natronomonas pharaonis (strain ATCC 35678 / DSM 2160 / CIP 103997 / JCM 8858 / NBRC 14720 / NCIMB 2260 / Gabara) (Halobacterium pharaonis): carS (Q3ITE8; by sequence model)
- Picrophilus torridus (strain ATCC 700027 / DSM 9790 / JCM 10055 / NBRC 100828 / KAW 2/3): carS (Q6L013; by sequence model)
- Pyrobaculum aerophilum (strain ATCC 51768 / DSM 7523 / JCM 9630 / CIP 104966 / NBRC 100827 / IM2): carS (Q8ZYR4; by sequence model)
- Pyrobaculum arsenaticum (strain DSM 13514 / JCM 11321 / PZ6): carS (A4WN93; by sequence model)
- Pyrobaculum calidifontis (strain DSM 21063 / JCM 11548 / VA1): carS (A3MXY4; by sequence model)
- Pyrobaculum islandicum (strain DSM 4184 / JCM 9189 / GEO3): carS (A1RSF4; by sequence model)
- Pyrococcus abyssi (strain GE5 / Orsay): carS (Q9UY86; by sequence model)
- Pyrococcus furiosus (strain ATCC 43587 / DSM 3638 / JCM 8422 / Vc1): carS (Q8U3Q8; by sequence model)
- Pyrococcus horikoshii (strain ATCC 700860 / DSM 12428 / JCM 9974 / NBRC 100139 / OT-3): carS (O58081; by sequence model)
- Saccharolobus islandicus (strain L.S.2.15 / Lassen #1) (Sulfolobus islandicus): carS (C3MQ04; by sequence model)
- Saccharolobus islandicus (strain M.14.25 / Kamchatka #1) (Sulfolobus islandicus): carS (C3MVC3; by sequence model)
- Saccharolobus islandicus (strain M.16.27) (Sulfolobus islandicus): carS (C3N5M2; by sequence model)
- Saccharolobus islandicus (strain M.16.4 / Kamchatka #3) (Sulfolobus islandicus): carS (C4KH98; by sequence model)
- Saccharolobus islandicus (strain Y.G.57.14 / Yellowstone #1) (Sulfolobus islandicus): carS (C3NE86; by sequence model)
- Saccharolobus islandicus (strain Y.N.15.51 / Yellowstone #2) (Sulfolobus islandicus): carS (C3NHG3; by sequence model)
- Saccharolobus solfataricus (strain ATCC 35092 / DSM 1617 / JCM 11322 / P2) (Sulfolobus solfataricus): carS (Q9UXG3; by sequence model)
- Staphylothermus marinus (strain ATCC 43588 / DSM 3639 / JCM 9404 / F1): carS (A3DM64; by sequence model)
- Sulfolobus acidocaldarius (strain ATCC 33909 / DSM 639 / JCM 8929 / NBRC 15157 / NCIMB 11770): carS (Q4JAC0; by sequence model)
- Sulfurisphaera tokodaii (strain DSM 16993 / JCM 10545 / NBRC 100140 / 7) (Sulfolobus tokodaii): carS (Q975E2; by sequence model)
- Thermococcus gammatolerans (strain DSM 15229 / JCM 11827 / EJ3): carS (C5A2X0; by sequence model)
- Thermococcus kodakarensis (strain ATCC BAA-918 / JCM 12380 / KOD1) (Pyrococcus kodakaraensis (strain KOD1)): carS (Q5JEX0; by sequence model)
- Thermococcus onnurineus (strain NA1): carS (B6YUC9; by sequence model)
- Thermofilum pendens (strain DSM 2475 / Hrk 5): carS (A1RXB2; by sequence model)
- Thermoplasma acidophilum (strain ATCC 25905 / DSM 1728 / JCM 9062 / NBRC 15155 / AMRC-C165): carS (Q9HLW7; by sequence model)
- Thermoplasma volcanium (strain ATCC 51530 / DSM 4299 / JCM 9571 / NBRC 15438 / GSS1): carS (Q97CB5; by sequence model)

Literature: PMID:12562787, PMID:25219966, PMID:10960477

Enzyme classification: EC 2.7.7.67, CDP-2,3-bis-(O-geranylgeranyl)-sn-glycerol synthase
Gene Ontology function: GO:0043338 CDP-2,3-bis-(O-geranylgeranyl)-sn-glycerol synthase activity
Cross-references: MetaCyc RXN-9995; KEGG R08966
Rhea entry RHEA:25690.
